CD47/SIRPA pathway mediates cancer immune escape and immunotherapy
CD47/SIRPα pathway mediates cancer immune escape and immunotherapy. Xiao Jia, et al. Int J Biol Sci. 2021;17(13):3281-3287. PMC8416724, F3

CD47 blockade activates innate and adaptive antitumor immune response. CD47-SIRPα axis blockade activates cGAS-cGAMP-STING-mediated innate immune response by tumor-derived nuclear DNA (nDNA) or mitochondrial DNA (mtDNA) in DCs, whereas the release of IFN-γ via cGAS-cGAMP-STING-INFR signal results in cytotoxic T cell priming and activates adaptive antitumor immune response.

Automatic matches of the figure's words to Homo sapiens gene names (unchecked): SIRPA, CD47, CGAS, IRF3
